A compound

## Properties
- Formula: C90H74O36
- Exact mass: 1730.3960
- Mol weight: 1731.52

## Classification
- Lipids > PK  Polyketides > PK12 Flavonoids > PK1203 Proanthocyanidins
- Phytochemical compounds > Flavonoids > Complex flavonoids > Proanthocyanidins

This compound is Cinnamtannin A4.
KEGG compound C10222
Also called: [Epicatechin-(4beta->8)]5-epicatechin

## Cross-references
- CAS: 88847-05-6
- PubChem: 12408
- LIPIDMAPS: LMPK12030007
- KNApSAcK: C00002918
- NIKKAJI: J2.314.805F
